RAS pathway showing various receptors and their effects
Coronavirus disease 2019 (COVID-19) and the renin-angiotensin system: A closer look at angiotensin-converting enzyme 2 (ACE2). Annalise E Zemlin, et al. Ann Clin Biochem. 2020 Sep;57(5):339-350. PMC7267743, F2

RAS pathway showing various receptors and their effects. Also shown are mechanisms of action for ACE inhibitors and ARB.27,29RAS: Renin Angiotensin System; ACEi: Angiotensin Converting Enzyme inhibitor; ARB: Angiotensin Receptor Blocker; AT1: Angiotensin 1; AT2: Angiotensin 2.

Possible Homo sapiens genes, matched automatically to the figure's text: ACE2, ACE, AGTR2
